pexidartinib-resistant FLT3 mutants

Organism: Homo sapiens
Source: Reactome R-HSA-9702605

Pexidartinib is a type II tyrosine kinase inhibitor that is active against FLT3, including the quizartinib-resistant gatekeeper mutation F691L. Activating mutations at TKD aspartic acid residue 835 are resistant to pexidartinib-mediated inhibition, however (Smith et al, 2015a, b).
PMID: 26108694, 25847190

Part of: Drug resistance of FLT3 mutants

Steps:

(1) pexidartinib-resistant FLT3 mutants don't bind pexidartinib
Failed reaction: it does not take place, and no products form. Normal inputs: PLX3397 [cytosol] + pexidartinib-resistant FLT3 mutants [plasma membrane]
The following FLT3 mutants are resistant to inhibition by pexidartinib:
FLT3 D835F (Smith et al, 2012; 2013; 2015a, b)
FLT3 D835H (Smith et al, 2012; 2013; 2015a, b)
FLT3 D835V (Smith et al, 2012; 2013; 2015a, b)
FLT3 D835Y (Smith et al, 2012; 2013; 2015a, b)
Where:
  PLX3397 = pexidartinib [Guide to Pharmacology:8710]
  pexidartinib-resistant FLT3 mutants = any of FLT3 D835F, FLT3 D835H, FLT3 D835N, FLT3 D835V, FLT3 D835Y
PMID: 22504184, 26108694, 25847190, 23430109

Participating genes (1): FLT3